# CORO1B-ROCK2 complex

Organism: Homo sapiens
Source: CORUM
Cell line: MCF7-CXCR4 cells
Purification: anti bait coimmunoprecipitation
Reference: PMID 22563075

Coronin1B binds to the ROCK2 PH domain. Complex formation attenuates the ROCK signaling in cells and inhibits phosphorylation of the myosin light chain. This indicates, that coronin1B fine-tunes ROCK signaling to modulate myosin activity, which is important for tumor cell motility.

Subunits (2):
- CORO1B (coronin 1B): Coronin-1B
- ROCK2 (Rho associated coiled-coil containing protein kinase 2): Rho-associated protein kinase 2

Synonyms: ROCK2-Coronin1B complex
Functions: regulation of actin cytoskeleton organization; regulation of cell motility; regulation of Rho-dependent protein serine/threonine kinase activity
